Compound: Maltol
KEGG compound C11918

[Properties]
  Formula: C6H6O3
  Exact mass: 126.0317
  Mol weight: 126.11

[Reactions]
  dTDP-3,4-dioxo-2,6-dideoxy-D-glucose <=> Maltol + dTDP (R06443)

[Pathways]
  Polyketide sugar unit biosynthesis (map00523)
  Biosynthesis of secondary metabolites (map01110)

[Classification]
  Phytochemical compounds > Polyketides > Pyrones > Monocyclic gamma-pyrones

[Cross-references]
  CAS: 118-71-8
  PubChem: 14079
  ChEBI: 69438
  KNApSAcK: C00037471
  J-GLOBAL: J2.910F
